Relations of Homo sapiens GBA1 in HumanCyc, through Pathway Commons
The pairs below are inferred automatically from reactions and complexes. Any citations are for those, not for the pair itself.

GBA1 catalyses a step that follows the step catalysed by UGCG [PMID 8643456].
GBA1 catalyses a step that precedes the step catalysed by ACER1; ACER2; ADPGK; ASAH1 [PMID 3456607, 7744740, 8889578, 8955159, 10406958, 10781797 and 5 more]; ASAH2; B4GALT1 [PMID 11947697]; B4GALT2 [PMID 9405390]; GCK [PMID 8325892]; H6PD [PMID 19804362]; HK1 [PMID 1637300, 15982918]; HK2 [PMID 2177945, 15982918, 21177945]; HK3 [PMID 15982918, 21072205]; HKDC1 [PMID 15982918]; LALBA [PMID 11947697]; UGCG [PMID 8643456]; UGT8 [PMID 9125199].
GBA1 controls consumption of beta-D-glucosyl-N-acylsphingosine [PMID 3456607, 8889578, 10781797, 28126847].
GBA1 controls production of D-glucopyranose [PMID 11933202, 12667141, 15982918]; N-acylsphingosine [PMID 11933202, 12667141, 15982918].